Procollagen-lysine,2-oxoglutarate 5-dioxygenase family
Organism: Homo sapiens
Source: HGNC, mainclass

Members (3):
PLOD1, PLOD2, PLOD3